Target: SV2B
Organism: Homo sapiens
Identifier: Q7L1I2
Protein name: Synaptic vesicle glycoprotein 2B

Regulation collected from pathway and interaction resources:
1. SYT1 (Synaptotagmin-1) acts on SV2B [Cellinker, HPRD; PMID 15466855]
2. Signalling regulators without a cited paper, each activates SV2B: LAMA1, LAMA2, LAMA3, LAMA4, LAMA5, LAMB1, LAMB2, LAMB3, LAMC1, LAMC2, LAMC3 [CellChatDB, Wang]; LAMB4 [Wang]

Intercellular roles and location: adhesion, cell adhesion, intracellular, plasma membrane, receptor, transmembrane, transporter